Pathway figure: The activated PI3K/Akt/mTOR/c-MYC pathway in metabolic reprogramming to dietary methionine sources
Paper: Molecular Alterations in Gastric Intestinal Metaplasia Shed Light on Alteration of Methionine Metabolism: Insight into New Diagnostic and Treatment Approaches. Nigatu Tadesse Gebrehiwot, et al. Biomedicines. 2025 Apr;13(4). PMC12025106, F3
Candidate Homo sapiens genes, from OCR of the figure and alias matching: PTEN, TSC1, TSC2, RHEB, MAT2A

Caption: The role of the activated PI3K/Akt/mTOR/c-MYC pathway in metabolic reprogramming to dietary methionine sources. mTORC1 is an anabolic enzyme activated by amino acid metabolism and promotes the oncogenic expression of c-MYC to enhance metabolic reprogramming and drive tumorigenesis. Altered gut microbiota with relative abundance of LB over HP is a phenomenon in GIM and GC, in which the interaction between LB and nutrients is associated with the upregulation of amino acid biosynthesis, such as methionine. Growth factors such as insulin could induce the tyrosine receptor kinase-dependent activation of the PI3K/Akt/mTORC1 signaling pathway to promote the overexpression of the c-MYC oncogene in tumor cells, including in GIM. Overexpression of c-MYC promotes metabolic rewiring of exogenous methionine through two mechanisms: (1) activating LAT1 transporters and (2) promoting the transcription of MAT2A through binding to intron 1 to increase MAT2A expression. MAT2A catalyzes the conversion of exogenous methionine to SAM, a universal methyl donor for the methylation of tumor suppressor genes, and promotes cellular proliferation. The CDX2 gene has a tumor-suppressor role and is downregulated with the activation of mTORC1 and the suppression of PTEN. The CDX2 gene is downregulated in colonic-type epithelium via promoter region hypermethylation, which increases with reduced intake of dietary folate sources, suggesting altered methionine metabolism. mTORC11/2: mammalian rapamycin complex-1 or 2 target; Raptor: regulatory-associated protein of mTOR; SAMTOR: S-Adenosylmethionine-sensing protein of mTOR; CDX2: caudal homeobox type-2; tyrosine receptor kinase (TRK); LAT-1: L-type amino acid; GF: growth factor; PIP2: phosphatidylinositol-4,5-diphosphate; PIP3: phosphatidylinositol-3,4,5-triphosphate; PTEN: phosphatase tensin homolog; TSC1/2: Tuberous sclerosis 1/2; RHEB: Ras homolog enriched in brain; MAT2A: methionine adenosyltransferase 2A; c-MYC: Avian myelocytomatosis viral oncogene homolog; SAM: S-Adenosylmethionine; SAH: S-Adenosylhomocysteine; Met: methionine; DNMT: DNA methyltransferase; HMT: histone methyltransferase. Blue broken arrow: dietary methionine rewiring. Blue solid arrows: process
